UIP4 (SGD:S000006107)
Organism: Saccharomyces cerevisiae S288C
Type: Gene Ontology causal activity model

Annotated activities:
- UIP4 acts causally upstream of or within lipid homeostasis [mutant phenotype: PMID 41757620]
- UIP4 has no recorded molecular function [no data found: GO_REF:0000015]
Other statements:
- UIP4 (located in endoplasmic reticulum) [high throughput direct assay: PMID 26928762]
- UIP4 (located in mitochondrial outer membrane) [high throughput direct assay: PMID 16407407]
- UIP4 (located in nuclear envelope) [direct assay: PMID 11056382]